MNXR201421: reaction in the MetaNetX namespace

Reaction: 1D-myo-inositol 3,4,5,6-tetrakisphosphate + 1D-myo-inositol 1,3,4,6-tetrakisphosphate = 1D-myo-inositol 1,3,4-trisphosphate + 1D-myo-inositol 1,3,4,5,6-pentakisphosphate
Mass and charge balanced.
Compounds:
- 1D-myo-inositol 3,4,5,6-tetrakisphosphate (MNXM1101893; chebi:57539), C6H8O18P4, charge -8, SMILES O=P([O-])([O-])O[C@H]1[C@H](OP(=O)([O-])[O-])[C@@H](OP(=O)([O-])[O-])[C@@H](O)[C@@H](O)[C@@H]1OP(=O)([O-])[O-]
- 1D-myo-inositol 1,3,4,6-tetrakisphosphate (MNXM1104928; chebi:57660), C6H8O18P4, charge -8, SMILES O=P([O-])([O-])O[C@@H]1[C@@H](O)[C@H](OP(=O)([O-])[O-])[C@@H](OP(=O)([O-])[O-])[C@@H](O)[C@H]1OP(=O)([O-])[O-]
- 1D-myo-inositol 1,3,4-trisphosphate (MNXM1103586; chebi:58414), C6H9O15P3, charge -6, SMILES O=P([O-])([O-])O[C@H]1[C@H](O)[C@@H](O)[C@H](OP(=O)([O-])[O-])[C@@H](OP(=O)([O-])[O-])[C@H]1O
- 1D-myo-inositol 1,3,4,5,6-pentakisphosphate (MNXM1104075; chebi:57733), C6H7O21P5, charge -10, SMILES O=P([O-])([O-])O[C@@H]1[C@@H](OP(=O)([O-])[O-])[C@H](OP(=O)([O-])[O-])[C@H](O)[C@H](OP(=O)([O-])[O-])[C@H]1OP(=O)([O-])[O-]

The same reaction in each source database:
- Rhea 70263: 1D-myo-inositol 1,3,4-trisphosphate + 1D-myo-inositol 1,3,4,5,6-pentakisphosphate = 1D-myo-inositol 3,4,5,6-tetrakisphosphate + 1D-myo-inositol 1,3,4,6-tetrakisphosphate
